Tub
Organism: Mus musculus
Protein name: Tubby protein

Receptors in cell-cell communication lists:
Mertk (Tyrosine-protein kinase Mer): listed by CellChatDB v2, ConnectomeDB2025; TULP signalling; secreted signaling; PMID 20978475, 20978472